# F2RL1
Type: protein
Organism: Homo sapiens
Identifier: P55085
Protein name: Proteinase-activated receptor 2

Targets:
1. F2RL1 up-regulates the activity of GNA11 by binding. PMID 35302493
2. F2RL1 up-regulates the activity of GNA12 by binding. PMID 35302493
3. F2RL1 up-regulates the activity of GNA13 by binding. PMID 35302493
4. F2RL1 up-regulates the activity of GNA14 by binding. PMID 31160049, PMID 35302493
5. F2RL1 up-regulates the activity of GNA15 by binding. PMID 35302493, PMID 31160049
6. F2RL1 up-regulates the activity of GNAI1 by binding. PMID 31160049, PMID 35302493
7. F2RL1 up-regulates the activity of GNAI2 by binding. PMID 35302493
8. F2RL1 up-regulates the activity of GNAI3 by binding. PMID 31160049
9. F2RL1 up-regulates the activity of GNAO1 by binding. PMID 31160049, PMID 35302493
10. F2RL1 up-regulates the activity of GNAQ by binding. PMID 31160049, PMID 35302493
11. F2RL1 up-regulates the activity of GNAS by binding. PMID 31160049
12. F2RL1 up-regulates the activity of GNAZ by binding. PMID 35302493, PMID 31160049
13. F2RL1 increases the expression of AREG by transcriptional regulation (indirect). PMID 21072196
14. F2RL1 increases the expression of CD44 by transcriptional regulation (indirect). PMID 21072196
15. F2RL1 increases the expression of CORO1C by transcriptional regulation (indirect). PMID 21072196
16. F2RL1 increases the expression of DUSP6 by transcriptional regulation (indirect). PMID 21072196
17. F2RL1 increases the expression of F2RL1 by transcriptional regulation (indirect). PMID 21072196
18. F2RL1 increases the expression of FOSL1 by transcriptional regulation (indirect). PMID 21072196
19. F2RL1 increases the expression of KLF6 by transcriptional regulation (indirect). PMID 21072196
20. F2RL1 increases the expression of RAB3A by transcriptional regulation (indirect). PMID 21072196
21. F2RL1 increases the expression of SDC4 by transcriptional regulation (indirect). PMID 21072196
22. F2RL1 increases the expression of SERPINB2 by transcriptional regulation (indirect). PMID 21072196
23. F2RL1 increases the expression of THBS1 by transcriptional regulation (indirect). PMID 21072196
24. F2RL1 increases the expression of TNFRSF12A by transcriptional regulation (indirect). PMID 21072196
25. F2RL1 increases the expression of WWOX by transcriptional regulation (indirect). PMID 21072196
26. F2RL1 represses the expression of CTSD by transcriptional regulation (indirect). PMID 21072196
27. F2RL1 represses the expression of ITGB4 by transcriptional regulation (indirect). PMID 21072196
28. F2RL1 represses the expression of MSC by transcriptional regulation (indirect). PMID 21072196
29. F2RL1 represses the expression of RARG by transcriptional regulation (indirect). PMID 21072196
30. F2RL1 represses the expression of TSPAN15 by transcriptional regulation (indirect). PMID 21072196
31. F2RL1 represses the expression of TXNIP by transcriptional regulation (indirect). PMID 21072196